Synaptotagmin
Organism: Homo sapiens
Source: UniProt family, family

Members (19):
1. SYT1, SYT10, SYT11, SYT12, SYT13, SYT14, SYT14P1, SYT15, SYT15B, SYT16, SYT17, SYT2, SYT3, SYT4, SYT5, SYT6, SYT7, SYT8, SYT9